Pathway: CTP biosynthesis via de novo pathway
Organism: Oenococcus oeni (strain ATCC BAA-331 / PSU-1)

Class: Pyrimidine metabolism

Sub-pathway: UDP from UMP (UMPK route)
Step 1 of 1: Uridylate kinase, gene pyrH (OEOE_0977), UniProt Q04F86, EC 2.7.4.22
  UMP + ATP = UDP + ADP [RHEA:24400]
  Regulation: Allosterically activated by GTP. Inhibited by UTP.
  Location: Cytoplasm
  Function: Catalyzes the reversible phosphorylation of UMP to UDP.
  Evidence for the pathway: by sequence model
